pathway: Zeatin biosynthesis

ModelSEED model template for Gram-negative bacteria, version 7. Each reaction is followed by the functional roles that bring it into a model.

AMP + DMAPP => PPi + Isopentenyl-AMP (rxn02836; conditional)
H2O + Isopentenyl-AMP => Phosphate + H+ + Isopentenyl adenosine (rxn07858; gapfilling)
H2O + Isopentenyl adenosine <=> D-Ribose + N6-Dimethylallyladenine (rxn07861; gapfilling)
S-Adenosyl-L-methionine + N6-Dimethylallyladenine <=> H+ + 5-Methylthioadenosine + Discadenine (rxn02645; conditional)
ATP + DMAPP => PPi + H+ + Isopentenyl-ATP (rxn07841; conditional)
H2O + Isopentenyl-ATP => Phosphate + H+ + Isopentenyl-ADP (rxn07850; gapfilling)
H2O + Isopentenyl-ADP => Phosphate + H+ + Isopentenyl-AMP (rxn07851; gapfilling)
ADP + DMAPP => PPi + H+ + Isopentenyl-ADP (rxn07842; conditional)
H2O + trans-Zeatin riboside triphosphate => Phosphate + H+ + trans-Zeatin riboside diphosphate (rxn07852; gapfilling)
H2O + trans-Zeatin riboside diphosphate => Phosphate + H+ + trans-Zeatin riboside monophosphate (rxn11694; gapfilling)
H2O + trans-Zeatin riboside monophosphate => Phosphate + H+ + trans-Zeatin riboside (rxn11696; gapfilling)
H2O + trans-Zeatin riboside <=> D-Ribose + Zeatin (rxn07862; gapfilling)
UDP-glucose + Zeatin <=> UDP + O-beta-D-Glucosylzeatin (rxn01527; conditional)
H2O + Dihydrozeatin riboside monophosphate => Phosphate + H+ + Dihydrozeatin riboside (rxn07860; gapfilling)
H2O + Dihydrozeatin riboside <=> D-Ribose + Dihydrozeatin (rxn07863; gapfilling)
UDP-glucose + Dihydrozeatin <=> UDP + Dihydrozeatin-O-glucoside (rxn07865; conditional)
H2O + cis-Zeatin riboside monophosphate => Phosphate + H+ + cis-Zeatin riboside (rxn07868; gapfilling)
H2O + cis-Zeatin riboside <=> D-Ribose + cis-Zeatin (rxn07869; gapfilling)
UDP-glucose + cis-Zeatin <=> UDP + cis-Zeatin-O-glucoside (rxn05022; conditional)
UDP-xylose + Zeatin <=> UDP + O-beta-D-Xyloxylzeatin (rxn01528; conditional)
Zeatin + O-Acetyl-L-serine <=> Acetate + H+ + Lupinate (rxn02247; conditional)
NADP + Dihydrozeatin <=> NADPH + H+ + Zeatin (rxn03972; conditional)
UDP-glucose + Zeatin <=> UDP + trans-Zeatin-7-beta-D-glucoside (rxn07864; conditional)